References for The Tmem65 (Tmem65) Family (TC 8.A.205)
======================================================

Nazli, A., A. Safdar, A. Saleem, M. Akhtar, L.I. Brady, J. Schwartzentruber, and M.A. Tarnopolsky. (2017). A mutation in the TMEM65 gene results in mitochondrial myopathy with severe neurological manifestations. Eur J Hum Genet 25: 744-751.
Teng, A.C.T., L. Gu, M. Di Paola, R. Lakin, Z.J. Williams, A. Au, W. Chen, N.I. Callaghan, F.H. Zadeh, Y.Q. Zhou, M. Fatah, D. Chatterjee, L.J. Jourdan, J. Liu, C.A. Simmons, T. Kislinger, C.M. Yip, P.H. Backx, R.G. Gourdie, R.M. Hamilton, and A.O. Gramolini. (2022). Tmem65 is critical for the structure and function of the intercalated discs in mouse hearts. Nat Commun 13: 6166.
Zhang, J.L., Y.C. Chang, P.H. Lai, H.I. Yeh, C.W. Tsai, Y.L. Huang, T.Y. Liu, I.C. Lee, N. Foulon, Y. Xu, B. Rao, H.M. Shih, Y.C. Tu, A.V. Reyes, S.L. Xu, L. Feng, and M.F. Tsai. (2025). TMEM65 functions as the mitochondrial Na/Ca exchanger. Nat. Cell Biol. 27: 1301-1310.